SynGO synapse annotation of Trpv1
GO-CAM causal activity model. Organism: Rattus norvegicus.
Rationale: Figure 4: immunogold EM imaging of rat brain slices showed TRPV1 mostly but not exclusively in the post-synaptic spines and this finding was in agreement with the staining of dendrites seen on the confocal images. TRPV1 was also localized to astrocytes and pericytes. Based on the known transmembrane topology of this protein, "integral component of ... membrane" term was selected.. Experimental description: M&M: "Pre-embedding immunoelectronmicroscopy The preparation of the rat brain slices and immunohistochemistry were performed as described above except that 50 μm thick slices were used." antibody @ Figure 4 legend: anti-TRPV1 antibody (Chemicon, affinity purified, rabbit, dilution 1:100)
Gene products: Trpv1

Annotated activities:
1. activity of Trpv1 [electron microscopy, immunodetection assay: PMID 15857679]
   occurs in: postsynaptic membrane [PMID 15857679]